Tricarboxylic acid cycle in Bacillus cereus (strain ATCC 14579 / DSM 31 / CCUG 7414 / JCM 2152 / NBRC 15305 / NCIMB 9373 / NCTC 2599 / NRRL B-3711)

Class: Carbohydrate metabolism

Sub-pathway: (S)-malate from fumarate
Step 1 of 1: Fumarate hydratase class II, gene fumC (BC_1712), UniProt Q81F85, EC 4.2.1.2
  (S)-malate = fumarate + H2O [RHEA:12460]
  Location: Cytoplasm
  Evidence for the pathway: by sequence model

Sub-pathway: oxaloacetate from (S)-malate (quinone route)
Step 1 of 1: Probable malate:quinone oxidoreductase, gene mqo (BC_2959), UniProt Q81C25, EC 1.1.5.4
  (S)-malate + a quinone = a quinol + oxaloacetate [RHEA:46012]
  Cofactors: FAD
  Evidence for the pathway: by sequence model

Sub-pathway: succinate from succinyl-CoA (ligase route)
Step 1 of 1: Succinate--CoA ligase [ADP-forming] subunit beta, gene sucC (BC_3834), UniProt Q819X0, EC 6.2.1.5
  succinyl-CoA + ADP + phosphate => succinate + ATP + CoA [RHEA:17661]
  succinyl-CoA + GDP + phosphate => GTP + succinate + CoA [RHEA:22120]
  Cofactors: Mg(2+)
  Function: Succinyl-CoA synthetase functions in the citric acid cycle (TCA), coupling the hydrolysis of succinyl-CoA to the synthesis of either ATP or GTP and thus represents the only step of substrate-level phosphorylation in the TCA. The beta subunit provides nucleotide specificity of the enzyme and binds the substrate succinate, while the binding sites for coenzyme A and phosphate are found in the alpha subunit.
  Evidence for the pathway: by sequence model
